Germination and host‐derived growth strategies of parasitic plants
Parasitic Plant–Host Interactions: Molecular Mechanisms and Agricultural Resistance Strategies. Jiayang Shi, et al. Adv Sci (Weinh). 2026 Mar;13(16). PMC13042660, F2

Germination and host‐derived growth strategies of parasitic plants. Root‐parasitic species such as Striga rely on strigolactones (SLs) to trigger seed germination. These plants then grow toward host roots using SLs and dehydrocostus lactone as host‐derived chemoattractants. Stem‐parasitic plants like Cuscuta do not require chemical signals for germination. Instead, their seeds undergo physical scarification to break dormancy. Post‐germination, the seedlings exhibit circumnutation (helical growth) and orient toward host stems guided by light gradients and volatile organic compounds (VOCs). Haustorium induction is driven by host factors, where host‐derived G‐ and S‐type monolignols are simultaneously incorporated into the cell wall lignin matrix to promote prehaustorium formation. Cntral to this process is the perception of DMBQ signaling via CARD1. The perception of quinones by CARD1 initiates calcium ion influx, and activates MAPK signaling pathways, driving the expression of defense‐associated genes. Functional orthologs of CARD1, including SaCADL1 in Striga hermonthica and CADL1, 2, 3 in Phtheirospermum japonicum, demonstrate conserved roles in quinone sensing, as evidenced by their ability to rescue quinone recognition defects in card1/hpca1 mutants. As the hastorium develops, ethylene (ET) signaling in parasitic plants critically modulates the progression from primordia emergence, which is triggered by HIF perception, to the transformation of apical cells into invasive structures. This ET‐mediated orchestration not only facilitates parasitic penetration but also enhances host susceptibility to parasitic invasion
